3-Oxododecanoate (cpd01581) in ModelSEED biochemistry

formula C12H21O3, charge -1, mass 213.0; SMILES CCCCCCCCCC(=O)CC(=O)[O-]; InChIKey DZHSPYMHDVROSM-UHFFFAOYSA-M

Synonyms: 3-Oxododecanoic acid; 3-oxo-dodecanoate; 3-oxododecanoic acid

KEGG C02367; MetaCyc 3-OXODODECANOATE; ChEBI 29743

Formed in:
- H2O + N-(3-oxo-dodecanoyl)-L-homoserine lactone <=> H+ + 3-Oxododecanoate + homoserine lactone (rxn13797, EC 3.5.1.97)
- H2O + 3-oxododecanoyl-acp <=> H+ + 3-Oxododecanoate + ACP (rxn45372)
- H2O + N-(3-oxo-dodecanoyl)-L-homoserine lactone <=> 3-Oxododecanoate + L-Homoserine lactone (rxn45562)
- H2O + 3-Oxododecanoyl-CoA => CoA + H+ + 3-Oxododecanoate (rxn55815)
Consumed in:
- H+ + 3-Oxododecanoate => CO2 + 2-Undecanone (rxn02661, EC 4.1.1.56)